Possible Homo sapiens genes, matched automatically to the figure's text: TUSC2, MDM2, EGFR, PDGFRB

Caption: TUSC2 has been show to regulate diverse cellular processes, including cell cycle arrest, apoptosis, calcium homoeostasis, oxidative stress response, immune response, miRNA expression, transcriptional regulation, p53/MDM pathway, and tyrosine and Ser/Thr kinases.
Paper: Tumor Suppressor Candidate 2 (TUSC2; FUS-1) and Human Cancers. Tadas Rimkus, et al. Discov Med. ;23(128):325-330. PMC5808457, F1
Pathway figure: Tumor Suppressor Candidate 2 (TUSC2; FUS-1) and Human Cancers
